Pathway figure: T-cell polarisation in COVID-19IL-33 released from virus-damaged cells might induce dysregulated GATA3+Foxp3+ Tregs and promote IL-2 production by dendritic cells, resulting in further expansion of Tregs
Paper: Imperfect storm: is interleukin-33 the Achilles heel of COVID-19?. Gaetano Zizzo, et al. Lancet Rheumatol. 2020 Dec;2(12):e779-e790. PMC7546716, F1
Possible Homo sapiens genes, matched automatically to the figure's text: GATA3, FOXP3, IL33, ST2, IL2, TH, CXCR3, IFNG, CXCL9, CXCL10, MYD88, NLRP3, IL16, RORC, STAT3, CCL2, CCL8, CCR2

Caption: T-cell polarisation in COVID-19IL-33 released from virus-damaged cells might induce dysregulated GATA3+Foxp3+ Tregs and promote IL-2 production by dendritic cells, resulting in further expansion of Tregs. IL-33 might also elicit differentiation of ILC2, with TGFβ enhancing ST2 expression on these cells and facilitating production of IL-9. IL-9 in turn stimulates expansion of effector memory Vγ9Vδ2+ T cells with mixed Th1 and Th17 profiles that express CXCR3 and are recruited to the lungs by CXCL9 and CXCL10. IL-9 possibly induces its own transcription factor PU.1 and thus act in an autocrine and paracrine manner (along with TGFβ) to drive proliferation and survival of ILC2 and γδ T cells. Additional positive loops might be fed by IFNγ, which triggers production of CXCL9 and CXCL10 by macrophages. In severe forms of COVID-19, IL-33, along with IL-2 and IL-7 released by dendritic cells, might further stimulate T-cell expansion through STAT5 and induce production of large amounts of GM-CSF by γδ and T helper cells. At advanced stages of disease, aberrant activation of the MyD88-related NF-κB pathway and activation of the NLRP3 inflammasome might induce virus-exposed cells and infiltrating monocytes–macrophages to overproduce IL-1β, IL-23, and IL-6. IL-1β, IL-23, IL-6, and IL-7 act on STAT3 and RORC, thus promoting differentiation of CCR2+ T cells that are recruited to the lungs by CCL2 and CCL8 into γδT17 and Th17 cells producing IL-17 and GM-CSF. In turn, GM-CSF might further recruit and activate proinflammatory monocytes–macrophages. CCR=C-C motif chemokine receptor. CCL=C-C motif chemokine ligand. CXCL=C-X-C motif chemokine ligand. CXCR=C-X-C chemokine receptor. Foxp=forkhead box protein. GATA=GATA-binding factor. GM-CSF=granulocyte-macrophage colony-stimulating factor. IL=interleukin. ILC2=type 2 innate lymphoid cell. MyD88=myeloid differentiation primary response protein. NF-κB=nuclear factor-kappa B. NLRP=NACHT, LRR, and PYD domains-containing protein. PU.1=transcription factor PU.1. RORC=nuclear receptor ROR-gamma. ST2=ST2 receptor. STAT=signal transducer and transcription activator. TGF=transforming growth factor. Th=T-helper. TLR=toll-like receptors. Treg=regulatory T cell.
